D-glycero-D-manno-heptose 7-phosphate biosynthesis in Bradyrhizobium sp. (strain BTAi1 / ATCC BAA-1182)

Class: Carbohydrate biosynthesis

Sub-pathway: D-glycero-alpha-D-manno-heptose 7-phosphate and D-glycero-beta-D-manno-heptose 7-phosphate from sedoheptulose 7-phosphate
Step 1 of 1: Phosphoheptose isomerase, gene gmhA (BBta_5671), UniProt A5EN81, EC 5.3.1.28
  2 D-sedoheptulose 7-phosphate = D-glycero-alpha-D-manno-heptose 7-phosphate + D-glycero-beta-D-manno-heptose 7-phosphate [RHEA:27489]
  Cofactors: Zn(2+)
  Location: Cytoplasm
  Evidence for the pathway: by sequence model
